TSEN54: innate immunity interactions
Curated in InnateDB. Organism: Homo sapiens.

- ZNRF1 interacts with TSEN54 (physical association). anti tag coimmunoprecipitation, epithelial cell, embryonic kidney cell line, PMID 26186194